Subunit: TRPM7
Organism: Homo sapiens

Complexes listed under this subunit:
- Channel complex TRPM6-TRPM7: TRPM7, TRPM6 [CORUM, Compleat; PMID 14976260]